santalene biosynthesis I (MetaCyc pathway; reactions matched in BKMS-react)

1. (2Z,6Z)-farnesyl diphosphate = (+)-alpha-santalene + diphosphate
   enzyme: (+)-alpha-santalene synthase [(2Z,6Z)-farnesyl diphosphate cyclizing] (EC 4.2.3.50)
   note: natural substrates
   ids: MetaCyc RXN-10567; BRENDA BR49347
2. (2Z,6Z)-farnesyl diphosphate = (-)-beta-santalene + diphosphate
   enzyme:  (EC 4.2.3); beta-santalene synthase (EC 4.2.3.83)
   note: natural substrates
   ids: MetaCyc RXN-10568; BRENDA BS415866
Gene names in square brackets are Swiss-Prot proteins with that EC number.